Ortholog: protein phosphatase
KEGG ortholog K01090
EC: 3.1.3.16

[Functional classification]
- KEGG Orthology (KO) > Not Included in Pathway or Brite > Unclassified: metabolism > Enzymes with EC numbers
- Enzymes > 3. Hydrolases > 3.1  Acting on ester bonds > 3.1.3  Phosphoric-monoester hydrolases > 3.1.3.16  protein-serine/threonine phosphatase

[Genes in model organisms]
- Caenorhabditis elegans (nematode): C06A1.3, C23G10.1, C24H11.1, C24H11.2, C47A4.3, F20D6.6, F22D6.9, F25B3.4, F26B1.5, F40E3.5, F42G8.8, F49E11.7, F58G1.3, R03D7.8, R08A2.2, R08C7.8, R13A5.11, Y40H4A.2, Y69E1A.4, ZC477.2, ZK354.9
- Arabidopsis thaliana (thale cress): BSL2, BSL3, BSL1, KAPP
- Oryza sativa japonica (Japanese rice): 107277011, BSL1, BSL2

[Cross-references]
- COG: COG0631 COG0639
- GO: 0004721
